Organism: Haemophilus influenzae (strain 86-028NP)

Member: Glycogen synthase, gene glgA (NTHI1806), UniProt Q4QK70, EC 2.4.1.21
  [(1->4)-alpha-D-glucosyl](n) + ADP-alpha-D-glucose = [(1->4)-alpha-D-glucosyl](n+1) + ADP + H(+) [RHEA:18189]
  Evidence for the pathway: by sequence model
Member: 1,4-alpha-glucan branching enzyme GlgB, gene glgB (NTHI1809), UniProt Q4QK67, EC 2.4.1.18
  Transfers a segment of a (1->4)-alpha-D-glucan chain to a primary hydroxy group in a similar glucan chain.
  Evidence for the pathway: by sequence model
Member: Glucose-1-phosphate adenylyltransferase, gene glgC (NTHI1807), UniProt Q4QK69, EC 2.7.7.27
  alpha-D-glucose 1-phosphate + ATP + H(+) = ADP-alpha-D-glucose + diphosphate [RHEA:12120]
  Evidence for the pathway: by sequence model

Pathway: glycogen biosynthesis (glycan biosynthesis) in Haemophilus influenzae (strain 86-028NP).
